Disruption, Intracellular calcium mobilization
Key event 1536, AOP-Wiki

Level of organisation: Cellular
Upstream events: Decrease, Calcium currents
Downstream events: Disruption, Sarcomere assembly

Part of:
- L-type calcium channel blockade leading to heart failure via decrease in cardiac contractility (AOP 261, as key event)